Text mining of the figure suggests these Homo sapiens genes: BRAF, CD4, CTLA4

Caption: Hypothetical model about how BRAFV600 mutation in melanoma cells could affect the tumor microenvironment and response to ipilimumab and combination of ipilimumab and nivolumab. a The BRAFV600 mutation is able to upregulate the expression of CD73 on the melanoma cells [] which is responsible of the increase of adenosine into the tumor microenvironment (TME). Adenosine is strongly immunosuppressive affecting almost all the immune cells. In non small cell lung cancer (NSCLC) the EGFR mutation is able to make a similar condition []. b The detailed action of adenosine on T regulatory cells (Treg), and T effector cells (Teff). Adenosine, binding the A2A receptor (A2AR), is able to expand and activate Treg cells increasing the nuclear expression of FoxP3; at the same time inactivating Teff cells through the increase of CTLA-4 and PD-1 expression, and decrease of IL-2 production and CD25 expression, proliferation, TH1 and TH2 development, TH17 generation. The result of these pleotropic effects of adenosine is a “stuck” TME with high number of activated Treg cells and exhausted T cells. c In the immune suppressed TME induced by adenosine, anti-PD-1 is able to remove the blockade caused by the activation of PD-1/PD-L1 pathway and Teff cells can kill melanoma cells. In NSCLC, the EGFR mutation is also responsible for the low expression IFN-γ signature [] contributing at the low effect of anti-PD-1 in this group of patients. d Higher dosage of ipilimumab (low dosage of ipilimumab does not seem to affect the TME []), or the addition of ipilimumab to nivolumab, may trigger an ADCC mechanism of action removing the activated Treg cells and improving the action of ipilimumab as single agent or in combination with nivolumab where there is the additional important activation of Teff cells mediated by anti-PD-1
Paper: Checkpoint inhibitors in melanoma and early phase development in solid tumors: what’s the future?. Paolo A. Ascierto, et al. J Transl Med. 2017;15:173. PMC5549368, F1
Pathway figure: Checkpoint inhibitors in melanoma and early phase development in solid tumors
